MNXR162494: Enoyl Coenzyme A Hydratase

Reaction: (2E,6Z,9Z,12Z,15Z,18Z)-tetracosahexaenoyl-CoA (MNXM1103767) + H2O (WATER) = 3(S)-Hydroxy-Tetracosa-6,9,12,15,18-All-Cis-Pentaenoyl Coenzyme A (MNXM744502)
Mass and charge balanced.
Compounds:
- (2E,6Z,9Z,12Z,15Z,18Z)-tetracosahexaenoyl-CoA (MNXM1103767; chebi:76364), C45H66N7O17P3S, charge -4, SMILES CCCCC/C=C\C/C=C\C/C=C\C/C=C\C/C=C\CC/C=C/C(=O)SCCNC(=O)CCNC(=O)[C@H](O)C(C)(C)COP(=O)([O-])OP(=O)([O-])OC[C@H]1O[C@@H](N2C=NC3=C2N=CN=C3N)[C@H](O)[C@@H]1OP(=O)([O-])[O-]
- H2O (WATER; mnx:WATER), H2O, charge 0, SMILES [H]O[H]
- 3(S)-Hydroxy-Tetracosa-6,9,12,15,18-All-Cis-Pentaenoyl Coenzyme A (MNXM744502; biggM:CE4832), C45H68N7O18P3S, charge -4, SMILES CCCCCC=CCC=CCC=CCC=CCC=CCC[C@H](O)CC(=O)SCCNC(=O)CCNC(=O)C(O)C(C)(C)COP(=O)([O-])OP(=O)([O-])OC[C@@H]1O[C@H](N2C=NC3=C(N)N=CN=C32)[C@H](O)[C@@H]1OP(=O)([O-])[O-]

The same reaction in each source database:
- BiGG RE3159X (Enoyl Coenzyme A Hydratase): 3(S)-Hydroxy-Tetracosa-6,9,12,15,18-All-Cis-Pentaenoyl Coenzyme A = H2O H2O + Trans-2-All-Cis-6,9,12,15,18-Tetracosahexaenoyl Coenzyme A
- VMH RE3159X: Water + trans-2-all-cis-6,9,12,15,18-tetracosahexaenoyl-CoA => 3(S)-hydroxy-tetracosa-6,9,12,15,18-all-cis-pentaenoyl-CoA
